One subsystem of Published model iMP429_fixed, a genome-scale metabolic model of an organism that the file does not name: 1 reaction and 1 gene.
The model file names no subsystems; reactions are grouped by the subsystem or pathway that their identifiers have in BiGG, VMH, KEGG or MetaCyc, so a group may be only a fragment of its pathway.

1. isocitrate dehydrogenase NAD, EC 1.1.1.286, 1.1.1.41
   Isocitrate + NAD+ ⇌ 2-Oxoglutarate + CO2 + NADH  (cytosol)
   Genes: stu1266

Subsystem: Citrate cycle (TCA cycle)